Pentose phosphate pathway in Caenorhabditis elegans
Subsystem of Yilmaz2016 - Genome scale metabolic model - Caenorhabditis elegans (iCEL1273) (BioModels MODEL1604210000), a genome-scale metabolic model of Caenorhabditis elegans. It holds 15 reactions and 13 genes.

reaction | equation | compartment | EC | gene rule | PMID
RC02736: beta-D-Glucose-6-phosphate:NADP+ 1-oxoreductase | beta-D-glucose 6-phosphate + NADP+ ⇌ 6-phospho-D-glucono-1,5-lactone + NADPH + H+ | cytosol | - | gspd-1 | -
RC02035: 6-Phospho-D-glucono-1,5-lactone lactonohydrolase | 6-phospho-D-glucono-1,5-lactone + H2O → 6-Phospho-D-gluconate + H+ | cytosol | - | Y57G11C.3 | -
RC01528: 6-phospho-D-gluconate:NADP+ 2-oxidoreductase (decarboxylating) | 6-Phospho-D-gluconate + NADP+ → D-Ribulose 5-phosphate + CO2 + NADPH | cytosol | - | T25B9.9 | -
RC01529: D-Ribulose-5-phosphate 3-epimerase | D-Ribulose 5-phosphate ⇌ D-Xylulose 5-phosphate | cytosol | - | F08F8.7 | -
RC01641: Sedoheptulose-7-phosphate:D-glyceraldehyde-3-phosphate glycolaldehyde transferase | Sedoheptulose 7-phosphate + Glyceraldehyde 3-phosphate ⇌ alpha-D-Ribose 5-phosphate + D-Xylulose 5-phosphate | cytosol | - | tkt-1 | -
RC01056: D-ribose-5-phosphate aldose-ketose-isomerase | alpha-D-Ribose 5-phosphate ⇌ D-Ribulose 5-phosphate | cytosol | - | rpia-1 | -
RC01049: ATP:D-ribose-5-phosphate diphosphotransferase | ATP + alpha-D-Ribose 5-phosphate ⇌ AMP + 5-Phospho-alpha-D-ribose 1-diphosphate + H+ | cytosol | - | prps-1 [R151.2] | -
RC01057: D-Ribose 1,5-phosphomutase | alpha-D-Ribose 1-phosphate ⇌ alpha-D-Ribose 5-phosphate | cytosol | - | (pgm-1 [R05F9.6] or pgm-2 [Y43F4B.5]) or pgm-2 [Y43F4B.5] | -
RC01830: beta-D-Fructose 6-phosphate:D-glyceraldehyde-3-phosphate glycolaldehyde transferase | D-Fructose 6-phosphate + Glyceraldehyde 3-phosphate ⇌ D-Erythrose 4-phosphate + D-Xylulose 5-phosphate | cytosol | - | tkt-1 | -
RC01827: sedoheptulose-7-phosphate:D-glyceraldehyde-3-phosphate glyceronetransferase | Sedoheptulose 7-phosphate + Glyceraldehyde 3-phosphate ⇌ D-Erythrose 4-phosphate + D-Fructose 6-phosphate | cytosol | - | tald-1 [Y24D9A.8] | -
RC01737: ATP:D-Gluconate 6-phosphotransferase | ATP + D-Gluconate → ADP + 6-Phospho-D-gluconate + H+ | cytosol | - | F26D11.1 | -
RC01051: ATP:D-ribose 5-phosphotransferase | ATP + D-Ribose → ADP + alpha-D-Ribose 5-phosphate + H+ | cytosol | - | F07A11.5 | -
RC02750: 2-Deoxy-D-ribose 5-phosphate + ADP = Deoxyribose + ATP | ATP + Deoxyribose → 2-Deoxy-D-ribose 5-phosphate + ADP + H+ | cytosol | - | F07A11.5 | -
RC01066: 2-deoxy-D-ribose-5-phosphate acetaldehyde-lyase (D-glyceraldehyde-3-phosphate-forming) | 2-Deoxy-D-ribose 5-phosphate ⇌ Glyceraldehyde 3-phosphate + Acetaldehyde | cytosol | - | F09E5.3 | -
RC02749: 2-deoxy-D-ribose 1-phosphate 1,5-phosphomutase | 2-Deoxy-D-ribose 1-phosphate ⇌ 2-Deoxy-D-ribose 5-phosphate | cytosol | - | pgm-2 [Y43F4B.5] | -

Genes: gspd-1, Y57G11C.3, F26D11.1, T25B9.9, F08F8.7, rpia-1, prps-1, F07A11.5, tkt-1, tald-1, F09E5.3, pgm-1, pgm-2